Kinetic measurements of one enzymatic reaction
Mus musculus: alcohol dehydrogenase (NADP+) (EC 1.1.1.2). Source: Resolution and partial characterization of two aldehyde reductases of mammalian liver (PMID 15991).
  reverse direction; tissue liver; pH 6.4, 25 °C; concentration(NADPH) 7.5e-05 M, Vmax 0.0001167 katal l^-1, Km(alpha-D-Glucose) 0.333 M

Reaction: NADP+ + D-Sorbitol <-> H+ + NADPH + alpha-D-Glucose (SABIO-RK)
Pathways: Fructose and mannose metabolism; Glycolysis/Gluconeogenesis; Metabolic pathways
KEGG Reaction: R01787
MetaNetX Reaction: MNXR146390